Pathway figure: Function and mechanism of histone Beta-hydroxybutyrylation in health and disease
Paper: Function and mechanism of histone β-hydroxybutyrylation in health and disease. Tingting Zhou, et al. Front Immunol. 2022;13:981285. PMC9511043, F4
Candidate Homo sapiens genes, from OCR of the figure and alias matching: ACSS2, HDAC1, HDAC2, BDNF
Candidate Mus musculus genes, from OCR of the figure and alias matching: mct1, Acss2, Hdac1, Hdac2, Bdnf

Caption: Histone Kbhb in neuropsychiatric disorders. Protective effects of BHB on the brain have been extensively researched. BHB has been found to modulate the levels of antioxidant genes, including MnSOD, Foxo3a, and glutathione, and protect neurons from contusion injury by epigenetic mechanism. BHB-reduced H2AK119ub is dependent on activation of L-type calcium channels and elevated intracellular calcium ion concentrations, which in turn activates the Ca2+/CaMKII/p-CREB signalling pathway and promotes the occupation of p-CREB and CBP in the brain derived neurotrophic factor(BDNF)promoter, thereby enhancing BDNF expression. However, BHB-increased H3K4me3 is dependent on cAMP/PKA activation. The latest research has shown that the intraperitoneal injection of BHB induced histone H3K9bhb, which promotes the expression of BDNF and alleviate major depressive disorder (MDD).
